DDX47: pathway-derived functional interactions
Reactome functional interaction network. Organism: Homo sapiens.

- DDX47 is acted on by [activation, catalysis] EXOSC10, EXOSC5, MTREX, XRN2.
- DDX47 is acted on by [activation, same complex, shared input] FCF1, HEATR1, NOL11, NOL6, RPS14, RPS2, RPS6, RPS7, RPS9, RRP36, RRP7A, UTP15, UTP18, UTP4, WDR43, WDR75.
- DDX47 is acted on by [activation] BOP1, FTSJ3, NCL, NIP7, NOL12, RBM28, RPS11, RPS13, RPS15A, RPS16, RPS23, RPS24, RPS27, RPS27L, RPS28, RPS3A, RPS5, RPS8, RRP1.
- DDX47 is acted on by [catalysis] C1D, EXOSC1, EXOSC2, EXOSC3, EXOSC4, EXOSC6, EXOSC7, EXOSC8, EXOSC9, MPHOSPH6.
- DDX47 is acted on by [expression control] JUN, RAD21.
- DDX47 is functionally linked, without direction, to [same complex] BMS1, DCAF13, DDX49, DDX52, DHX37, EMG1, FBL, IMP3, IMP4, KRR1, MPHOSPH10, NOC4L, NOP14, NOP56, NOP58, PDCD11, PWP2, RCL1, RRP9, SNU13, TBL3, UTP11, UTP14A, UTP20, UTP25, UTP3, UTP6, WDR3, WDR36, WDR46.